Automatic matches of the figure's words to Homo sapiens gene names (unchecked): CALCA, S100A12, CD160, B3GAT1, CORD1

Caption: N-type and T-type calcium channels in the primary afferent signaling pathway. High voltage-activated N-type channels are highly localized to presynaptic terminals in laminae I and II of the dorsal horn. Action potentials carried along dorsal root ganglion cells (mainly C- and Aδ-afferents) trigger the opening of pre-synaptic N-type calcium channels which in turn initiate the release of nociceptive transmitters such as glutamate, substance P and CGRP onto spinal interneurons and projection neurons. Low voltage-activated T-type calcium channels are primarily localized more upstream in the pathway and are thought to be both involved in generating sensory potentials out near free nerve endings, as well as being present in DRG cell bodies where they likely contribute to the generation and frequency of action potentials. Modified from ; .
Paper: Role of voltage-gated calcium channels in ascending pain pathways. Gerald W. Zamponi, et al. Brain Res Rev. ;60(1):84-89. PMC2692704, F1
Pathway figure: N-type and T-type calcium channels in the primary afferent signaling pathway
